Organism: Caulobacter sp. (strain K31)

Sub-pathway: succinate from succinyl-CoA (ligase route)
Step 1 of 1: Succinate--CoA ligase [ADP-forming] subunit beta, gene sucC (Caul_0229), UniProt B0T3D1, EC 6.2.1.5
  succinyl-CoA + ADP + phosphate => succinate + ATP + CoA [RHEA:17661]
  succinyl-CoA + GDP + phosphate => GTP + succinate + CoA [RHEA:22120]
  Cofactors: Mg(2+)
  Evidence for the pathway: by sequence model

Pathway: tricarboxylic acid cycle (carbohydrate metabolism) in Caulobacter sp. (strain K31).
